# GTP-binding protein Rheb (gene RHEB, UniProt Q15382, HMDBP08547, locus 7q36); also called Ras homolog enriched in brain

Organism: Homo sapiens
EC: 3.6.5.-
Location: Cell membrane; Lipid-anchor; Cytoplasmic side (Potential)
General function: Involved in GTP binding
Specific function: Stimulates the phosphorylation of S6K1 and EIF4EBP1 through activation of mTORC1 signaling. Activates the protein kinase activity of mTORC1. Has low intrinsic GTPase activity
Domains: Ras (PF00071)

## Pathways
Leucine Stimulation on Insulin Signaling (SMP00682)

## Associated metabolites
Guanosine triphosphate

## Gene Ontology
Component: cell part; membrane; intracellular
Function: gtpase activity; gtp binding; guanyl ribonucleotide binding; guanyl nucleotide binding; nucleoside-triphosphatase activity; binding; nucleotide binding; catalytic activity; purine nucleotide binding; pyrophosphatase activity; hydrolase activity, acting on acid anhydrides, in phosphorus-containing anhydrides; hydrolase activity, acting on acid anhydrides; hydrolase activity
Process: intracellular signal transduction; biological regulation; small gtpase mediated signal transduction; regulation of biological process; regulation of cellular process; signal transduction

## References
PMID 14702039, PMID 15489334, PMID 16959974, PMID 12853948, PMID 16098514, PMID 8543055, PMID 8661031, PMID 12271141, PMID 12869586, PMID 15340059, PMID 15308774, PMID 15854902, PMID 15728574